probable thiol:disulfide interchange protein (PA2478); also called dsbD2; dipZ2

Organism: Pseudomonas aeruginosa PAO1
Location: Cytoplasmic Membrane
General function: oxidation-reduction process, cell redox homeostasis, cytochrome complex assembly
Specific function: protein-disulfide reductase activity